Pathway figure: Schematic outlining the IL-6 JAK-STAT signalling pathway and regulation
Paper: Uncovering protein function: from classification to complexes. Rhiannon Morris, et al. Essays Biochem. 2022 Aug;66(3):255-285. PMC9400073, F20

Caption: The JAK proteins are constitutively associated with the GP130 receptor. IL-6 binds IL6RA and GP130, allowing the JAKs to come into close proximality to one another. The JAKs are then activated by transphosphorylation, and subsequently phosphorylate nearby tyrosine residues including those found on the GP130 receptor tail. The four distal phosphotyrosine sites act as docking sites for STATs. Activated STATs then translocate to the nucleus where they bind to specific regions on target DNA and up-regulate gene transcription. These changes in gene transcription dictate the response the cell has to the initial cytokine binding. There are several proteins involved in the regulation of JAK-STAT signalling, including the SOCS proteins and phosphatases which control ubiquitination and dephosphorylation of the proteins, respectively. Additionally, drugs such as JAK and IL-6 inhibitors have been developed as therapeutics to block signalling via the JAK-STAT signalling pathway.
